# Microtia hearing impairment and cleft palate
KEGG disease H01286
Category: Congenital malformation

Microtia is a congenital anomaly of the ear characterized by a small abnormally shaped outer ear. It is often associated with hearing loss. Syndromic form of microtia occurs in conjunction with other abnormalities. The most common associated malformation is the cleft palate. It has been reported that a mutation in the HOXA2 homeobox gene causes microtia, severe hearing impairment, and partial cleft palate.

Genes
  HOXA2 (homeobox A2)

Classification
  Human diseases in ICD-11 classification > 20 Developmental anomalies > Multiple developmental anomalies or syndromes > LD2H  Syndromic genetic deafness

Cross-references
  ICD-11: LD2H.Y
  MeSH: C567359
  OMIM: 612290

References
  Alasti F et al. A mutation in HOXA2 is responsible for autosomal-recessive microtia in an Iranian family. Am J Hum Genet 82:982-91 (2008) doi:10.1016/j.ajhg.2008.02.015
  Luquetti DV et al. Microtia: epidemiology and genetics. Am J Med Genet A 158A:124-39 (2012) doi:10.1002/ajmg.a.34352
